Organism: Stenotrophomonas maltophilia K279a
Source: RegPrecise 3
Regulator type: RNA regulatory element
Size: 1 genes in 1 operons
Method: comparative genomics reconstruction; positions are relative to the first gene's start codon

Regulated operons:
Operon ahcY
  Element: CCCTGCCGAGGGGCG... at -121 (score 50.6)
  ahcY (Smlt0775): Adenosylhomocysteinase (EC 3.3.1.1)

Regulon: SAH_riboswitch regulon
Biological process: Methionine metabolism
Effector: S-adenosylhomocysteine
Regulator family: RF01057
Regulog: SAH_riboswitch - Xanthomonadales
